# KCNQ1
Organism: Homo sapiens

Complexes listed under this subunit:
- KCNQ1-KCNE2 complex: KCNQ1, KCNE2 [CORUM; PMID 11101505]
- KCNQ1-KCNE4 complex: KCNQ1, KCNE4 [CORUM; PMID 20533308]
- KCNQ1-KCNE5 complex: KCNQ1, KCNE5 [CORUM; PMID 20533308]
- KCNQ1 homotetramer: KCNQ1 x2 [CORUM, PDB; PMID 20962273; PDB:3bj4, PDB:3hfc, PDB:3hfe]
- KCNQ1-KCNE1 I(Ks) channel complex: KCNE1, KCNQ1 [ComplexPortal; PMID 20974964, 31834838, 12623297, 14755292, 25037568]